Organism: Rattus norvegicus
Source: PhosphoSitePlus regulatory sites

Modified sites with a known effect (8):
- K831 acetylation: ALIEFCYkSRSESKR | function: protein stabilization; ubiquitination; receptor internalization, inhibited | process: neural plasticity | note: inhibits ubiquitination;  impaired learning and memory | PMID 28793258
- S836 phosphorylation: CYKSRSEsKRMKGFC | function: activity, induced; intracellular localization | process: signaling pathway regulation | note: signaling for synaptic incorporation of AMPAR at activated synapses during LTP expression; promotes receptor incorporation into the synapse | PMID 16846856; 23511975
- K837 acetylation: YKSRSESkRMKGFCL | function: protein stabilization; ubiquitination; receptor internalization, inhibited | process: neural plasticity | note: inhibits ubiquitination;  impaired learning and memory | PMID 28793258
- K840 acetylation: RSESKRMkGFCLIPQ | function: protein stabilization; ubiquitination; receptor internalization, inhibited | process: neural plasticity | note: inhibits ubiquitination;  impaired learning and memory | PMID 28793258
- S849 phosphorylation: FCLIPQQsINEAIRT | function: activity, induced; protein processing; intracellular localization; receptor internalization, inhibited | process: neural plasticity | protein binding: GluR2 (induced) | PMID 15630695; 17428797; 17472959; 26626486; 34251729; 35053838; 35625355; 37993087; 8663994
- S863 phosphorylation: TSTLPRNsGAGASGG | function: activity, induced; receptor internalization, altered; intracellular localization; receptor internalization, inhibited | process: neural plasticity; cell motility, induced | protein binding: GluR2 (induced) | PMID 10627585; 11943807; 12536214; 15630695; 16272153; 17472959; 21564097; 23461423; 24481440; 26460013; 26626486; 28768764; 33593997; 35835216; 8663994
- K886 acetylation: VVSQDFPkSMQSIPC | function: protein stabilization; ubiquitination; receptor internalization, inhibited | process: neural plasticity | note: inhibits ubiquitination;  impaired learning and memory | PMID 28793258
- K886 ubiquitylation: VVSQDFPkSMQSIPC | function: protein degradation; intracellular localization | PMID 25660027

Protein: Gria1 (glutamate ionotropic receptor AMPA type subunit 1)
Protein type: Channel, calcium; Channel, ligand-gated; Membrane protein, integral; Membrane protein, multi-pass
UniProt: P19490
